Menaquinone biosynthesis in Yersinia pseudotuberculosis serotype I (strain IP32953)

Class: Quinol/quinone metabolism

Member: o-succinylbenzoate synthase, gene menC (YPTB2557), UniProt Q669D0, EC 4.2.1.113
  (1R,6R)-6-hydroxy-2-succinyl-cyclohexa-2,4-diene-1-carboxylate = 2-succinylbenzoate + H2O [RHEA:10196]
  Cofactors: a divalent metal cation
  Function: Converts 2-succinyl-6-hydroxy-2,4-cyclohexadiene-1-carboxylate (SHCHC) to 2-succinylbenzoate (OSB).
  Evidence for the pathway: by sequence model
Member: 2-succinyl-5-enolpyruvyl-6-hydroxy-3-cyclohexene-1-carboxylate synthase, gene menD (YPTB2560), UniProt Q669C7, EC 2.2.1.9
  isochorismate + 2-oxoglutarate + H(+) = 5-enolpyruvoyl-6-hydroxy-2-succinyl-cyclohex-3-ene-1-carboxylate + CO2 [RHEA:25593]
  Cofactors: Mg(2+), Mn(2+), thiamine diphosphate
  Function: Catalyzes the thiamine diphosphate-dependent decarboxylation of 2-oxoglutarate and the subsequent addition of the resulting succinic semialdehyde-thiamine pyrophosphate anion to isochorismate to yield 2-succinyl-5-enolpyruvyl-6-hydroxy-3-cyclohexene-1-carboxylate (SEPHCHC).
  Evidence for the pathway: by sequence model
Member: 2-succinyl-6-hydroxy-2,4-cyclohexadiene-1-carboxylate synthase, gene menH (YPTB2559), UniProt Q669C8, EC 4.2.99.20
  5-enolpyruvoyl-6-hydroxy-2-succinyl-cyclohex-3-ene-1-carboxylate = (1R,6R)-6-hydroxy-2-succinyl-cyclohexa-2,4-diene-1-carboxylate + pyruvate [RHEA:25597]
  Function: Catalyzes a proton abstraction reaction that results in 2,5-elimination of pyruvate from 2-succinyl-5-enolpyruvyl-6-hydroxy-3-cyclohexene-1-carboxylate (SEPHCHC) and the formation of 2-succinyl-6-hydroxy-2,4-cyclohexadiene-1-carboxylate (SHCHC).
  Evidence for the pathway: by sequence model

Sub-pathway: menaquinol from 1,4-dihydroxy-2-naphthoate
Step 2 of 2: Ubiquinone/menaquinone biosynthesis C-methyltransferase UbiE, gene ubiE (YPTB0255), UniProt Q66FT0, EC 2.1.1.163, 2.1.1.201
  a 2-demethylmenaquinol + S-adenosyl-L-methionine = a menaquinol + S-adenosyl-L-homocysteine + H(+) [RHEA:42640]
  a 2-methoxy-6-(all-trans-polyprenyl)benzene-1,4-diol + S-adenosyl-L-methionine = a 5-methoxy-2-methyl-3-(all-trans-polyprenyl)benzene-1,4-diol + S-adenosyl-L-homocysteine + H(+) [RHEA:28286]
  Function: Methyltransferase required for the conversion of demethylmenaquinol (DMKH2) to menaquinol (MKH2) and the conversion of 2-polyprenyl-6-methoxy-1,4-benzoquinol (DDMQH2) to 2-polyprenyl-3-methyl-6-methoxy-1,4-benzoquinol (DMQH2).
  Evidence for the pathway: by sequence model
